A biochemical reaction

Equation:
beta-Isorenieratene + 2 Acceptor <=> Isorenieratene + 2 Reduced acceptor

Compounds:
Acceptor (C00028)
Reduced acceptor (C00030)
Isorenieratene (C15943, C40H48)
beta-Isorenieratene (C16340, C40H52)

Substrate-product pairs:
Isorenieratene / beta-Isorenieratene (RC01965)

Pathways:
Carotenoid biosynthesis (map00906)

The reaction described above: beta-isorenieratene:acceptor oxidoreductase/methyltranferase (phi-ring forming)
KEGG reaction R07858

Enzymes:
carotenoid phi-ring synthase (EC 1.3.99.39)

Orthologs:
carotenoid phi-ring synthase / carotenoid chi-ring synthase (crtU, cruE, K09879)
